The insulin pathway in a sensitive and an insulin resistant state
Central obesity, type 2 diabetes and insulin: exploring a pathway full of thorns. Georgios S. Papaetis, et al. Arch Med Sci. 2015 Jun 19;11(3):463-482. PMC4495144, F1

The insulin pathway in a sensitive and an insulin resistant state. Insulin exerts its activity after binding to the α-subunit of the insulin receptor (IR) at the extracellular surface of the sarcolemmal membrane. This, in turn, causes the autophosphorylation of the IR β-subunit, which has tyrosine kinase (TK) activity, and subsequent tyrosine phosphorylation of intracellular adapter proteins, such as IR substrates 1 and 2 (IRS-1 and IRS-2). Tyrosine- phosphorylated IRS-1 or IRS-2 bind to the src-homology 2 (SH2) domain of intracellular proteins. One of these proteins is the p85 regulatory subunit of phosphatidylinositol 3-kinase (PI 3-kinase). The interaction between the p85 subunit and the phosphorylated IRS promotes activation of the p110 catalytic subunit of PI 3-kinase. The final result of this cascade is activation of the PI 3-kinase pathway by insulin, which promotes glucose transport through the stimulation of glucose transporter 4 (GLUT-4) to the cell surface. Activation of the PI 3-kinase pathway has also been linked to nitric oxide (NO) production partially due to an increase in the endothelial nitric oxide synthase (eNOS) gene expression. PI 3-kinase downregulation may lessen the vasodilator effect of insulin via NO production and promote endothelial dysfunction. Tyrosine-phosphorylated Shc and IRS proteins can also lead to activation of the mitogen-activated protein (MAP) kinase signaling pathway. Increased insulin activity through the MAP kinase pathway plays an accelerating role in the development of diabetes-related complications, such as inflammation, proliferation and atherosclerosis

Candidate Homo sapiens genes, from OCR of the figure and alias matching: IARS1, IRS1, IRS2, IRS4, SLC2A4, PIK3R1, PIK3R2, ARHGEF7, CBFA2T2, PPP1R13B, PPP1R12C, CUX1, SART3, SGSM3, NOS3, ENO4
